Organism: Geobacillus kaustophilus HTA426
Source: RegPrecise 3
Regulator type: Transcription factor
Regulation mode: repressor
Size: 2 genes in 1 operons
Method: comparative genomics reconstruction; positions are relative to the first gene's start codon

Regulated operons:
Operon hisZ-hisG
  Site: CATATTAGCAAACTAAAGCA at -42 (score 5.4)
  hisZ (GK3077): ATP phosphoribosyltransferase regulatory subunit (EC 2.4.2.17)
  hisG (GK3076): ATP phosphoribosyltransferase catalytic subunit (EC 2.4.2.17)

Regulon: HisR regulon
Biological process: Histidine biosynthesis
Effector: Histidine
Regulator family: TrpR
Regulator locus tag: GK0273
Regulog: HisR - Bacillales
